# hsa-miR-768-5p

Organism: Homo sapiens
Source: miRTarBase
Content: experimentally tested microRNA to target interactions; genes are those of the organism named

Repressed targets with strong evidence (1):
- NTRK3 (neurotrophic receptor tyrosine kinase 3): Luciferase reporter assay; PMID 21143953
